iSFxv_1172: Cysteine Metabolism
Organism: Shigella flexneri 2002017
14 reactions and 25 genes.

1. D-cysteine desulfhydrase, EC 4.4.1.15
   D-Cysteine + H2O → Hydrogen sulfide + Ammonium + Pyruvate  (cytosol)
   Genes: dcyD

2. Cysteine synthase, EC 2.5.1.47, 2.5.1.65
   O-Acetyl-L-serine + Hydrogen sulfide → Acetate + L-Cysteine + H+  (cytosol)
   Genes: cysK or cysM

3. Cysteine Desulfhydrase, EC 4.4.1.28, 4.4.1.8, 4.4.1.1
   L-Cysteine + H2O → Hydrogen sulfide + Ammonium + Pyruvate  (cytosol)
   Genes: tnaA or metC

4. L-cysteine sulfinic acid desulfurase, EC 4.1.1.12, 4.4.1.1
   3-Sulfino-L-alanine + 2 H+ → L-Alanine + Sulfur dioxide  (cytosol)
   Genes: csdA

5. Alanyl aminopeptidase (cys-gly), EC 3.4.11.2, 3.4.13.18, 3.4.11.23, 3.4.11.1, 3.4.13.-
   Cys Gly + H2O → L-Cysteine + Glycine  (cytosol)
   Genes: pepD or pepN or pepA or pepB

6. 3-mercaptopyruvate sulfurtransferase, EC 2.8.1.2
   Hydrogen cyanide + Mercaptopyruvate → H+ + Pyruvate + Thiocyanate  (cytosol)
   Genes: sseA

7. Sulfate adenyltransferase, EC 2.7.7.4
   ATP + GTP + H2O + Sulfate → Adenosine 5'-phosphosulfate + GDP + Phosphate + Diphosphate  (cytosol)
   Genes: cysN and cysD

8. Adenylyl-sulfate kinase, EC 2.7.1.25
   Adenosine 5'-phosphosulfate + ATP → ADP + H+ + 3'-Phosphoadenylyl sulfate  (cytosol)
   Genes: cysC

9. Phosphoadenylyl-sulfate reductase (thioredoxin), EC 1.8.4.8
   3'-Phosphoadenylyl sulfate + Reduced thioredoxin → 2 H+ + Adenosine 3',5'-bisphosphate + Sulfite + Oxidized thioredoxin  (cytosol)
   Genes: (cysH and trxC) or (cysH and trxA)

10. 3',5'-bisphosphate nucleotidase, EC 3.1.3.7, 3.1.3.97
   H2O + Adenosine 3',5'-bisphosphate → AMP + Phosphate  (cytosol)
   Genes: cysQ

11. Sulfite reductase (NADPH2), EC 1.8.1.2
   5 H+ + 3 NADPH + Sulfite → 3 H2O + Hydrogen sulfide + 3 NADP+  (cytosol)
   Genes: cysI and cysJ

12. Phosphoadenylyl-sulfate reductase (glutaredoxin), EC 1.8.4.8
   Glutaredoxin (reduced) + 3'-Phosphoadenylyl sulfate → Glutaredoxin (oxidized) + 2 H+ + Adenosine 3',5'-bisphosphate + Sulfite  (cytosol)
   Genes: (cysH and grxA) or (cysH and grxB) or (cysH and grxD) or (cysH and grxC)

13. Serine O-acetyltransferase, EC 2.3.1.30
   Acetyl-CoA + L-Serine ⇌ O-Acetyl-L-serine + CoA  (cytosol)
   Genes: cysE

14. S-sulfo-L-cysteine sulfite lyase
   2 Reduced glutathione + S-Sulfo-L-cysteine → L-Cysteine + Oxidized glutathione + H+ + Sulfite  (cytosol)